Reaction: Rifamycin B [side 1] + H(+) [side 2] + ADP [side 2] + phosphate [side 2] = Rifamycin B [side 2] + ATP [side 2] + H2O [side 2]
Mass and charge balanced. Transport between compartments.

The same reaction in each source database:
- ModelSEED: H2O [inside] + ATP [inside] + Rifamycin B [inside] = ADP [inside] + Phosphate [inside] + H+ [inside] + Rifamycin B [outside]

Names: xenobiotic-transporting ATPase; 3.6.3.44-RXN.ce.metaexp.RIFAMYCIN-B_RIFAMYCIN-B; ATP phosphohydrolase (steroid-exporting); ATP phosphohydrolase (xenobiotic-exporting); MDR protein; P-glycoprotein; PDR protein; multidrug-resistance protein; pleiotropic-drug-resistance protein; steroid-transporting ATPase
EC numbers: 3.6.3.44 (Transferred entry: 7.6.2.2)
Source identifiers: ModelSEED rxn18890
MetaNetX MNXR175192
